Caption: Mechanisms of PR activation. Unliganded PR is present as an inactive complex associated with heat shock proteins (HSP) and chaperone proteins (p29, p56) in the cytoplasm. In the classical ligand dependent pathway of activation (LDA), progesterone and other progestins bind to the PR to induce conformational change, dissociation of HSPs and chaperone proteins. PRs undergo dimerization and bind to the hormone response element (HRE) in the target DNA. Ligand-induced conformational change facilitates the recruitment of cofactors and other general transcription factors (GTFs) to the promoter, producing a transcriptionally active complex that can direct gene transcription. Compounds such as cyclic nucleotides, neurotransmitters (NTs), growth factors (GFs) and neurosteroids can activate second messengers and protein kinase pathways to activate PR and/or coactivators in a ligand-independent manner.
Paper: Activation of Progestin Receptors in Female Reproductive Behavior: Interactions with Neurotransmitters. Shaila Mani, et al. Front Neuroendocrinol. ;31(2):157-171. PMC2849835, F2
Pathway figure: Mechanisms of PR activation
